# Pyruvate carboxylase, mitochondrial (gene PC, UniProt Q29RK2, BMDBP00615)

Organism: Bos taurus
Type: enzyme
EC: 6.4.1.1
General function: Involved in ATP binding
Specific function: Pyruvate carboxylase catalyzes a 2-step reaction, involving the ATP-dependent carboxylation of the covalently attached biotin in the first step and the transfer of the carboxyl group to pyruvate in the second. Catalyzes in a tissue specific manner, the initial reactions of glucose (liver, kidney) and lipid (adipose tissue, liver, brain) synthesis from pyruvate (By similarity).

## Reactions
Adenosine triphosphate + Pyruvic acid + Hydrogen carbonate => ADP + Hydrogen phosphate + Oxalacetic acid
3-Methylcrotonyl-CoA + Adenosine triphosphate + Hydrogen carbonate => 3-Methylglutaconyl-CoA + ADP
Propionyl-CoA + Adenosine triphosphate + Hydrogen carbonate => S-Methylmalonyl-CoA + ADP + Hydrogen phosphate
Propionyl-CoA + Hydrogen carbonate + Adenosine triphosphate => S-Methylmalonyl-CoA + ADP + Hydrogen

## Pathways
Carbohydrate biosynthesis; Gluconeogenesis (SMP0087223)

## Associated metabolites
Biotin; Oxalacetic acid; Pyruvic acid; Manganese; ADP